ModelSEED biochemistry: EC 3.1.4 (part 1 of 2)

129 reactions.

H2O + 1-Alkenylglycerophosphoethanolamine <=> H+ + Phosphoethanolamine + 1-(1-Alkenyl)-sn-glycerol
  Lysoplasmalogen ethanolamine phosphohydrolase, rxn07257; EC 3.1.4.-; KEGG R07380; Rhea 36199, 36200, 36201, 36202
H2O + ADP-ribose 1'',2''-phosphate => H+ + ADP ribose 1''-phosphate
  ADP-ribose 1",2"-cyclic phosphate 2''-phosphodiesterase, rxn22364; EC 3.1.4.-; MetaCyc RXN-12055
H2O + ADP-ribose 1'',2''-phosphate => H+ + ADP ribose 1''-phosphate
  ADP-ribose 1",2"-cyclic phosphate 2''-phosphodiesterase, rxn22365; EC 3.1.4.-; MetaCyc RXN-12055; obsolete duplicate of rxn22364
H2O + UDP-kanosamine => UDP + H+ + Kanosamine
  RXN-9580.c, rxn25679; EC 3.1.4.-; dG'0 -5.9 +/- 0.4 kcal/mol (eQuilibrator); MetaCyc RXN-9580
H2O + 5'-O-phosphonoadenylyl-(3'->5')-adenosine => 2 AMP + H+
  unnamed reaction, rxn44366; EC 3.1.4.g; MetaCyc RXN-19815; Rhea 59180, 59181, 59182, 59183
H2O + Cyclic di-3',5'-adenylate <=> H+ + 5'-O-phosphonoadenylyl-(3'->5')-adenosine
  unnamed reaction, rxn45621; EC 3.1.4.f; MetaCyc RXN-19814; Rhea 54420, 54421, 54422, 54423
H2O + Glycerophosphocholine => H+ + Glycerol-3-phosphate + Choline
  sn-Glycero-3-phosphocholine glycerophosphohydrolase, rxn00758; EC 3.1.4.2, 3.1.4.46; KEGG R01030; MetaCyc 3.1.4.2-RXN; BiGG GPDDA1, GPDDA1pp; Rhea 16061, 16062, 16063, 16064; also called Glycerophosphodiester phosphodiesterase (Glycerophosphocholine); Glycerophosphodiester phosphodiesterase (sn-Glycero-3-phosphocholine); R_sn_Glycero_3_phosphocholine_glycerophosphohydrolase; glycerolphosphorylcholine phosphodiesterase
H2O + Glycerophosphoethanolamine => H+ + Glycerol-3-phosphate + Aminoethanol
  sn-Glycero-3-phosphoethanolamine glycerophosphohydrolase, rxn01073; EC 3.1.4.2, 3.1.4.46; KEGG R01470; MetaCyc RXN-14160; BiGG GPDDA2, GPDDA2pp; Rhea 29319, 29320, 29321, 29322; also called Glycerophosphodiester phosphodiesterase (Glycerophosphoethanolamine); glycerophosphorylethanolamine phosphodiesterase
H2O + Glycerophosphocholine => H+ + Glycerol-3-phosphate + Choline
  Glycerophosphodiester phosphodiesterase (Glycerophosphocholine), rxn29958; EC 3.1.4.2, 3.1.4.46; KEGG R01030; MetaCyc 3.1.4.2-RXN; BiGG GPDDA1, GPDDA1pp; Rhea 16061, 16062, 16063, 16064; also called Glycerophosphodiester phosphodiesterase (sn-Glycero-3-phosphocholine); R_sn_Glycero_3_phosphocholine_glycerophosphohydrolase; glycerolphosphorylcholine phosphodiesterase; glycerophosphinicocholine diesterase; obsolete duplicate of rxn00758, rxn31410, rxn33398
H2O + Glycerophosphoethanolamine => H+ + Glycerol-3-phosphate + Aminoethanol
  Glycerophosphodiester phosphodiesterase (Glycerophosphoethanolamine), rxn29959; EC 3.1.4.2, 3.1.4.46; KEGG R01470; MetaCyc RXN-14160; BiGG GPDDA2, GPDDA2pp; Rhea 29319, 29320, 29321, 29322; also called glycerophosphorylethanolamine phosphodiesterase; sn-Glycero-3-phosphoethanolamine glycerophosphohydrolase; obsolete duplicate of rxn01073
H2O + Glycerophosphocholine => H+ + Glycerol-3-phosphate + Choline
  R_sn_Glycero_3_phosphocholine_glycerophosphohydrolase, rxn31410; EC 3.1.4.2, 3.1.4.46; KEGG R01030; MetaCyc 3.1.4.2-RXN; BiGG GPDDA1, GPDDA1pp; Rhea 16061, 16062, 16063, 16064; also called Glycerophosphodiester phosphodiesterase (Glycerophosphocholine); Glycerophosphodiester phosphodiesterase (sn-Glycero-3-phosphocholine); glycerolphosphorylcholine phosphodiesterase; glycerophosphinicocholine diesterase; obsolete duplicate of rxn00758, rxn29958, rxn33398
H2O + Glycerophosphocholine => H+ + Glycerol-3-phosphate + Choline
  sn-Glycero-3-phosphocholine glycerophosphohydrolase, rxn33398; EC 3.1.4.2, 3.1.4.46; KEGG R01030; MetaCyc 3.1.4.2-RXN; BiGG GPDDA1, GPDDA1pp; Rhea 16061, 16062, 16063, 16064; also called Glycerophosphodiester phosphodiesterase (Glycerophosphocholine); Glycerophosphodiester phosphodiesterase (sn-Glycero-3-phosphocholine); R_sn_Glycero_3_phosphocholine_glycerophosphohydrolase; glycerolphosphorylcholine phosphodiesterase; obsolete duplicate of rxn00758, rxn29958, rxn31410
H2O + Lecithin <=> H+ + Phosphocholine + 1,2-Diacyl-sn-glycerol
  Phosphatidylcholine cholinephosphohydrolase, rxn05964; EC 3.1.4.3; KEGG R01312; MetaCyc PHOSPHOLIPASE-C-RXN; also called Clostridium oedematiens beta- and gamma-toxins; Clostridium welchii alpha-toxin; alpha-toxin; heat-labile hemolysin
H2O + Phosphatidylglycerol <=> H+ + Glycerol-3-phosphate + 1,2-Diacyl-sn-glycerol
  Phosphatidylglycerol cholinephosphohydrolase, rxn06079; EC 3.1.4.3; KEGG R02027
H2O + Phosphatidylethanolamine <=> H+ + Phosphoethanolamine + 1,2-Diacyl-sn-glycerol
  Phosphatidylethanolamine ethanolaminephosphohydrolase, rxn06087; EC 3.1.4.3; KEGG R02052; also called Phosphatidylethanolamine cholinephosphohydrolase
H2O + 1-Phosphatidyl-myo-inositol <=> H+ + Inositol 1-phosphate + 1,2-Diacyl-sn-glycerol
  1-Phosphatidyl-D-myo-inositol inositolphosphohydrolase, rxn06362; EC 3.1.4.3, 4.6.1.13; KEGG R03332
H2O + Plasmenylethanolamine <=> H+ + Phosphoethanolamine + 1-Alkenyl-2-acylglycerol
  Plasmenylethanolamine ethanolamine phosphohydrolase, rxn07258; EC 3.1.4.3; KEGG R07381; also called R_Plasmenylethanolamine_ethanolamine_phosphohydrolase
H2O + Lecithin <=> H+ + Phosphocholine + 1,2-Diacyl-sn-glycerol
  Clostridium oedematiens beta- and gamma-toxins, rxn20590; EC 3.1.4.3; KEGG R01312; MetaCyc PHOSPHOLIPASE-C-RXN; also called Clostridium welchii alpha-toxin; Phosphatidylcholine cholinephosphohydrolase; alpha-toxin; heat-labile hemolysin; obsolete duplicate of rxn05964, rxn20591
H2O + Lecithin <=> H+ + Phosphocholine + 1,2-Diacyl-sn-glycerol
  Clostridium oedematiens beta- and gamma-toxins, rxn20591; EC 3.1.4.3; KEGG R01312; MetaCyc PHOSPHOLIPASE-C-RXN; also called Clostridium welchii alpha-toxin; Phosphatidylcholine cholinephosphohydrolase; alpha-toxin; heat-labile hemolysin; obsolete duplicate of rxn05964, rxn20590
H2O + Plasmenylethanolamine <=> H+ + Phosphoethanolamine + 1-Alkenyl-2-acylglycerol
  R_Plasmenylethanolamine_ethanolamine_phosphohydrolase, rxn31520; EC 3.1.4.3; KEGG R07381; also called Plasmenylethanolamine ethanolamine phosphohydrolase; obsolete duplicate of rxn07258
H2O + Lecithin <=> ADP + Phosphocholine + 1,2-Diacyl-sn-glycerol
  Phosphatidylcholine cholinephosphohydrolase, rxn31655; EC 3.1.4.3; not balanced as written (MI:C:10/H:11/N:5/O:10/P:2|CI:-4)
H2O + Phosphatidylinositol <=> ADP + Inositol 1-phosphate + 1,2-Diacyl-sn-glycerol
  1-Phosphatidyl-D-myo-inositol inositolphosphohydrolase, rxn31671; EC 3.1.4.3; not balanced as written (MI:C:10/H:11/N:5/O:10/P:2|CI:-4)
H2O + Lecithin <=> H+ + Phosphocholine + 1,2-Diacyl-sn-glycerol
  Phospholipase C, rxn33778; EC 3.1.4.3; KEGG R01312
H2O + 1,2-dihexadecanoyl-sn-glycero-3-phosphocholine => H+ + Phosphocholine + 1,2-dipalmitoylglycerol
  Clostridium oedematiens beta- and gamma-toxins, rxn37010; EC 3.1.4.3; MetaCyc PHOSPHOLIPASE-C-RXN; Rhea 45304, 45305, 45306, 45307; also called Clostridium welchii alpha-toxin; alpha-toxin; heat-labile hemolysin; lecithinase C
H2O + 1,2-dihexadecanoyl-sn-glycero-3-phosphocholine => H+ + Phosphocholine + 1,2-dipalmitoylglycerol
  Clostridium oedematiens beta- and gamma-toxins, rxn37011; EC 3.1.4.3; MetaCyc PHOSPHOLIPASE-C-RXN; Rhea 45304, 45305, 45306, 45307; also called Clostridium welchii alpha-toxin; alpha-toxin; heat-labile hemolysin; lecithinase C; obsolete duplicate of rxn37010
H2O + Lecithin <=> H+ + Choline + 1,2-diacyl-sn-glycerol 3-phosphate
  Phosphatidylcholine phosphatidohydrolase, rxn05963; EC 3.1.4.4; KEGG R01310
H2O + Phosphatidylethanolamine <=> H+ + Aminoethanol + 1,2-diacyl-sn-glycerol 3-phosphate
  Phosphatidylethanolamine phosphatidohydrolase, rxn06086; EC 3.1.4.4; KEGG R02051
H2O + Plasmenylethanolamine <=> H+ + Aminoethanol + 2-Acyl-1-(1-alkenyl)-sn-glycero-3-phosphate
  R07385, rxn07262; EC 3.1.4.4; KEGG R07385
H2O + Lecithin <=> H+ + Choline + L-PHOSPHATIDATE
  lecithinase D, rxn20542; EC 3.1.4.4; MetaCyc PHOSCHOL-RXN; also called Phospholipase D; choline phosphatase; lipophosphodiesterase II; phosphatidylcholine phosphatidohydrolase
H2O + Lecithin <=> H+ + Choline + L-PHOSPHATIDATE
  lecithinase D, rxn20543; EC 3.1.4.4; MetaCyc PHOSCHOL-RXN; also called Phospholipase D; choline phosphatase; lipophosphodiesterase II; phosphatidylcholine phosphatidohydrolase; obsolete duplicate of rxn20542, rxn32847, rxn32849
H2O + Lecithin <=> H+ + Choline + L-PHOSPHATIDATE
  Phospholipase D, rxn32847; EC 3.1.4.4; MetaCyc PHOSCHOL-RXN; also called choline phosphatase; lecithinase D; lipophosphodiesterase II; phosphatidylcholine phosphatidohydrolase; obsolete duplicate of rxn20542, rxn20543, rxn32849
H2O + Lecithin <=> H+ + Choline + L-PHOSPHATIDATE
  Phospholipase D, rxn32849; EC 3.1.4.4; MetaCyc PHOSCHOL-RXN; also called choline phosphatase; lecithinase D; lipophosphodiesterase II; phosphatidylcholine phosphatidohydrolase; obsolete duplicate of rxn20542, rxn20543, rxn32847
H2O + Plasmenylethanolamine <=> H+ + Aminoethanol + 2-Acyl-1-(1-alkenyl)-sn-glycero-3-phosphate
  -, rxn33139; EC 3.1.4.4; KEGG R07385; obsolete duplicate of rxn07262, rxn33140
H2O + Plasmenylethanolamine <=> H+ + Aminoethanol + 2-Acyl-1-(1-alkenyl)-sn-glycero-3-phosphate
  -, rxn33140; EC 3.1.4.4; KEGG R07385; obsolete duplicate of rxn07262, rxn33139
H2O + Phosphatidylinositol-4,5-bisphosphate <=> H+ + Ins(1,4,5)P3 + 1,2-Diacyl-sn-glycerol
  1-Phosphatidyl-1D-myo-inositol-4,5-bisphosphate inositoltrisphosphohydrolase, rxn06378; EC 3.1.4.11; KEGG R03435; also called 1-Phosphatidyl-1D-myo-inositol-4,5-bisphosphate; inositoltrisphosphohydrolase
H2O + PHOSPHATIDYL-MYO-INOSITOL-45-BISPHOSPHA <=> H+ + Ins(1,4,5)P3 + 1,2-Diacyl-sn-glycerol
  RXN-13333.c, rxn17860; EC 3.1.4.11; MetaCyc 3.1.4.11-RXN, RXN-13333; also called 1-phosphatidyl-1D-myo-inositol-4,5-bisphosphate inositoltrisphosphohydrolase; 1-phosphatidyl-D-myo-inositol-4,5-bisphosphate inositoltrisphosphohydrolase; 1-phosphatidylinositol-4,5-bisphosphate phosphodiesterase; PI-PLC
H2O + PHOSPHATIDYL-MYO-INOSITOL-45-BISPHOSPHA <=> H+ + Ins(1,4,5)P3 + 1,2-Diacyl-sn-glycerol
  phosphatidylinositol phospholipase C, rxn17861; EC 3.1.4.11; MetaCyc 3.1.4.11-RXN, RXN-13333; also called 1-phosphatidyl-1D-myo-inositol-4,5-bisphosphate inositoltrisphosphohydrolase; 1-phosphatidyl-D-myo-inositol-4,5-bisphosphate inositoltrisphosphohydrolase; 1-phosphatidylinositol-4,5-bisphosphate phosphodiesterase; PI-PLC; obsolete duplicate of rxn17860
H2O + CPD-1108 <=> H+ + Inositol 1,4-bisphosphate + 1,2-Diacyl-sn-glycerol
  RXN-13334.c, rxn23591; EC 3.1.4.11; MetaCyc RXN-13334
H2O + CPD-1108 <=> H+ + Inositol 1,4-bisphosphate + 1,2-Diacyl-sn-glycerol
  RXN-13334.e, rxn23593; EC 3.1.4.11; MetaCyc RXN-13334; obsolete duplicate of rxn23591
H2O + L-1-phosphatidyl-inositols <=> H+ + Inositol 1-phosphate + 1,2-Diacyl-sn-glycerol
  unnamed reaction, rxn43382; EC 3.1.4.11; MetaCyc RXN-16261
H2O + Sphingomyelin <=> H+ + Ceramide + Phosphocholine
  Sphingomyelin cholinephosphohydrolase, rxn01844; EC 3.1.4.12; KEGG R02541; MetaCyc RXN-15212
H2O + Sphingomyelins <=> H+ + Phosphocholine + Ceramides
  sphingomyelin cholinephosphohydrolase, rxn27211; EC 3.1.4.12; MetaCyc SPHINGOMYELIN-PHOSPHODIESTERASE-RXN; also called neutral sphingomyelinase; sphingomyelin phosphodiesterase
H2O + Serine phosphoethanolamine => L-Serine + H+ + Phosphoethanolamine
  serine-phosphoethanolamine ethanolaminephosphohydrolase, rxn02026; EC 3.1.4.13; KEGG R02817; Rhea 17113, 17114, 17115, 17116
H2O + CPD-538 => L-Serine + H+ + Phosphoethanolamine
  serine ethanolamine phosphodiester phosphodiesterase, rxn17862; EC 3.1.4.13; MetaCyc 3.1.4.13-RXN; also called SEP diesterase; serine-ethanolaminephosphate phosphodiesterase; serine-phosphoethanolamine ethanolaminephosphohydrolase
H2O + CPD-538 => H+ + Phosphoethanolamine + Serines
  unnamed reaction, rxn41645; EC 3.1.4.13; MetaCyc 3.1.4.13-RXN
H2O + ACP <=> 2 H+ + Phosphopantetheine + apo-ACP
  [Acyl-carrier-protein] 4'-pantetheine-phosphohydrolase, rxn06022; EC 3.1.4.14; KEGG R01623; MetaCyc 3.1.4.14-RXN; Rhea 20537, 20538, 20539, 20540; also called ACP hydrolyase; ACP phosphodiesterase; AcpH; [acyl-carrier-protein] phosphodiesterase; not balanced as written (CI:2)
H2O + ACP <=> H+ + Phosphopantetheine + Myosin light chain
  unnamed reaction, rxn42581; EC 3.1.4.14; MetaCyc 3.1.4.14-RXN; not balanced as written (MI:C:1/H:-1/N:1/O:1|CI:-1)
H2O + Adenylyl-[L-glutamate:ammonia ligase (ADP-forming)] <=> AMP + H+ + [L-Glutamate:ammonia ligase (ADP-forming)]
  Adenylyl-[L-glutamate:ammonia ligase (ADP-forming)] adenylylhydrolase, rxn06391; EC 3.1.4.15; KEGG R03474; also called Adenylyl-[L-glutamate:ammonia ligase (ADP-forming)]; adenylylhydrolase
H2O + Adenylyl-glutamine-synthases <=> AMP + Glutamine-synthases
  adenylyl-[glutamate-ammonia ligase] hydrolase, rxn17863; EC 3.1.4.15; MetaCyc 3.1.4.15-RXN; also called adenylyl(glutamine synthetase) hydrolase; adenylyl-[L-glutamate:ammonia ligase (ADP-forming)] adenylylhydrolase; adenylyl-[glutamine-synthetase]hydrolase; not balanced as written (CPDFORMERROR)
H2O + 2',3'-Cyclic nucleotide <=> H+ + Nucleoside 3'-phosphate
  Nucleoside-2',3'-cyclic-phosphate 3'-nucleotidohydrolase, rxn02454; EC 3.1.4.16; KEGG R03423
H2O + 2',3'-Cyclic AMP => H+ + 3'-AMP
  2',3'-Cyclic AMP 3'-nucleotidohydrolase, rxn02521; EC 3.1.4.16; KEGG R03537; MetaCyc RXN-14113; BiGG 23CN2P1, 23PDE7pp; Rhea 27886, 27887, 27888, 27889; also called 2',3'-cyclic-nucleotide 2'-phosphodiesterase (2',3'-cyclc AMP); 2',3'-cyclic-nucleotide phosphodiesterase (AMP)
H2O + 2',3'-Cyclic UMP => H+ + 3'-UMP
  2',3'-Cyclic UMP 3'-nucleotidohydrolase, rxn02522; EC 3.1.4.16; KEGG R03538; MetaCyc RXN-14091; BiGG 23CN2P2, 23PDE2pp; Rhea 27878, 27879, 27880, 27881; also called 2',3'-cyclic-nucleotide 2'-phosphodiesterase (2',3'-cyclic UMP); 2',3'-cyclic-nucleotide phosphodiesterase (UMP)
H2O + 2',3'-Cyclic CMP => H+ + 3'-CMP
  2',3'-Cyclic CMP 3'-nucleotidohydrolase, rxn02762; EC 3.1.4.16; KEGG R03929; MetaCyc RXN-14112; BiGG 23CN2P3, 23PDE4pp; Rhea 27882, 27883, 27884, 27885; also called 2',3'-cyclic-nucleotide 2'-phosphodiesterase (2',3' cyclic CMP); 2',3'-cyclic-nucleotide phosphodiesterase (CMP)
H2O + 2',3'-Cyclic GMP => H+ + Gp
  2',3'-Cyclic GMP 3'-nucleotidohydrolase, rxn03483; EC 3.1.4.16; KEGG R05135; MetaCyc RXN-14064; BiGG 23CN2P4, 23PDE9pp; Rhea 27858, 27859, 27860, 27861; also called 2',3'-cyclic-nucleotide 2'-phosphodiesterase (2',3' -cyclic GMP); 2',3'-cyclic-nucleotide phosphodiesterase (GMP)
H2O + Cyclic-2-3-Ribonucleoside-Monophosphates <=> H+ + 3-Prime-Ribonucleoside-Monophosphates
  2',3'-cyclic nucleotidase, rxn19336; EC 3.1.4.16; MetaCyc CYCPHOSDIESTER-RXN; also called 2',3 '-cyclic AMP phosphodiesterase; 2',3'-cyclic AMP 2'-phosphohydrolase; 2',3'-cyclic nucleoside monophosphate phosphodiesterase; 2',3'-cyclic nucleotide phosphohydrolase
H2O + Cyclic-2-3-Ribonucleoside-Monophosphates <=> H+ + 3-Prime-Ribonucleoside-Monophosphates
  2',3'-cyclic nucleotidase, rxn19337; EC 3.1.4.16; MetaCyc CYCPHOSDIESTER-RXN; also called 2',3 '-cyclic AMP phosphodiesterase; 2',3'-cyclic AMP 2'-phosphohydrolase; 2',3'-cyclic nucleoside monophosphate phosphodiesterase; 2',3'-cyclic nucleotide phosphohydrolase; obsolete duplicate of rxn19336
H2O + 2',3'-Cyclic AMP => H+ + 3'-AMP
  2',3'-cyclic-nucleotide phosphodiesterase (AMP) (periplasm), rxn19338; EC 3.1.4.16; KEGG R03537; MetaCyc RXN-14113; BiGG 23CN2P1, 23PDE7pp; Rhea 27886, 27887, 27888, 27889; also called 2',3'-Cyclic AMP 3'-nucleotidohydrolase; 2',3'-cyclic-nucleotide 2'-phosphodiesterase (2',3'-cyclc AMP); 2',3'-cyclic-nucleotide phosphodiesterase (AMP); obsolete duplicate of rxn02521
H2O + 2',3'-Cyclic GMP => H+ + Gp
  2',3'-cyclic-nucleotide phosphodiesterase (GMP) (periplasm), rxn19339; EC 3.1.4.16; KEGG R05135; MetaCyc RXN-14064; BiGG 23CN2P4, 23PDE9pp; Rhea 27858, 27859, 27860, 27861; also called 2',3'-Cyclic GMP 3'-nucleotidohydrolase; 2',3'-cyclic-nucleotide 2'-phosphodiesterase (2',3' -cyclic GMP); 2',3'-cyclic-nucleotide phosphodiesterase (GMP); obsolete duplicate of rxn03483
H2O + 2',3'-Cyclic CMP => H+ + 3'-CMP
  2',3'-cyclic-nucleotide phosphodiesterase (CMP) (periplasm), rxn19340; EC 3.1.4.16; KEGG R03929; MetaCyc RXN-14112; BiGG 23CN2P3, 23PDE4pp; Rhea 27882, 27883, 27884, 27885; also called 2',3'-Cyclic CMP 3'-nucleotidohydrolase; 2',3'-cyclic-nucleotide 2'-phosphodiesterase (2',3' cyclic CMP); 2',3'-cyclic-nucleotide phosphodiesterase (CMP); obsolete duplicate of rxn02762
H2O + 2',3'-Cyclic UMP => H+ + 3'-UMP
  2',3'-cyclic-nucleotide phosphodiesterase (UMP) (periplasm), rxn19341; EC 3.1.4.16; KEGG R03538; MetaCyc RXN-14091; BiGG 23CN2P2, 23PDE2pp; Rhea 27878, 27879, 27880, 27881; also called 2',3'-Cyclic UMP 3'-nucleotidohydrolase; 2',3'-cyclic-nucleotide 2'-phosphodiesterase (2',3'-cyclic UMP); 2',3'-cyclic-nucleotide phosphodiesterase (UMP); obsolete duplicate of rxn02522
H2O + Cyclic-2-3-Ribonucleoside-Monophosphates <=> H+ + 3-Phosphomonucleotides
  unnamed reaction, rxn43360; EC 3.1.4.16; MetaCyc CYCPHOSDIESTER-RXN
H2O + cAMP => AMP + H+
  adenosine 3',5'-phosphate 5'-nucleotidohydrolase, rxn00140; EC 3.1.4.17, 3.1.4.53; dG'0 -9.4 +/- 0.3 kcal/mol (eQuilibrator); KEGG R00191; MetaCyc 3.1.4.17-RXN, RXN0-5038; BiGG PDE1, PDE2_1; Rhea 25277, 25278, 25279, 25280; also called 3',5'-cyclic-AMP 5'-nucleotidohydrolase; 3',5'-cyclic-AMP phosphodiesterase; 3',5'-cyclic-nucleotide phosphodiesterase; 3',5'-cyclic-nucleotide phosphodiesterase 2
H2O + cGMP => H+ + GMP
  Guanosine 3',5'-cyclic phosphate 5'-nucleotidohydrolase, rxn00920; EC 3.1.4.17, 3.1.4.35; KEGG R01234; MetaCyc 3.1.4.17-RXN, 35-CYCLIC-GMP-PHOSPHODIESTERASE-RXN; BiGG PDE2_4, PDE4; Rhea 16957, 16958, 16959, 16960; also called 3',5'-cyclic-GMP 5'-nucleotidohydrolase; 3',5'-cyclic-GMP phosphodiesterase; 3',5'-cyclic-nucleotide phosphodiesterase 2; cGMP phosphodiesterase
H2O + 3',5'-Cyclic nucleotide <=> H+ + Nucleoside 5'-phosphate
  3',5'-Cyclic-nucleotide 5'-nucleotidohydrolase, rxn02334; EC 3.1.4.17; KEGG R03259
H2O + Cyclic-3-5-Ribonucleoside-Monophosphates <=> H+ + Nucleoside-Monophosphates
  cyclic 3',5'-phosphodiesterase, rxn17864; EC 3.1.4.17; MetaCyc 3.1.4.17-RXN; also called 3', 5'-cyclic nucleoside monophosphate phosphodiesterase; 3',5'-cyclic-nucleotide 5'-nucleotidohydrolase; 3',5'-cyclic-nucleotide phosphodiesterase; 3',5'-cyclonucleotide phosphodiesterase; not balanced as written (MI:H:-1/O:-1/R:1)